# Putative permease IIC component (sgcC, b4304, UniProt P39365); also called Putative PTS system EIIC component

Organism: Escherichia coli K-12 MG1655
Location: Cell inner membrane; Multi-pass membrane protein
General function: Involved in phosphoenolpyruvate-dependent sugar phosphotransferase system
Specific function: The phosphoenolpyruvate-dependent sugar phosphotransferase system (PTS), a major carbohydrate active -transport system, catalyzes the phosphorylation of incoming sugar substrates concomitant with their translocation across the cell membrane

## Reactions
Galactitol + Protein N(pi)-phospho-L-histidine <=> Galactitol 1-phosphate + Protein histidine

## Metabolites
Galactitol; Galactitol 1-phosphate

## Gene Ontology
Component: cell part; integral to membrane; intrinsic to membrane; membrane part
Process: carbohydrate transport; establishment of localization; phosphoenolpyruvate-dependent sugar phosphotransferase system; transport

## References
PMID 9278503, PMID 7610040, PMID 15919996, PMID 16738553